Left side:
- 2-GDP-(2S,3S,6R)-3-hydroxy-5-amino-6-methyl-3,6-dihydro-2H-pyran [GDP-4-amino-3,4,6-trideoxy-α-D-threo-hex-3-enopyranose(2−)]: CHEBI:131636; formula C16H22N6O13P2, charge -2; SMILES C[C@H]1O[C@H](OP(=O)([O-])OP(=O)([O-])OC[C@H]2O[C@@H](n3cnc4c(=O)[nH]c(N)nc43)[C@H](O)[C@@H]2O)[C@@H](O)C=C1N
- H(+) [hydron]: CHEBI:15378; formula H, charge 1; SMILES [H+]
Right side:
- 2-GDP-(2S,3S,6R)-3-hydroxy-5-imino-6-methyloxane [GDP-(2S,3S,6R)-3-hydroxy-5-imino-6-methyloxane(1−)]: CHEBI:131639; formula C16H23N6O13P2, charge -1; SMILES C[C@H]1O[C@H](OP(=O)([O-])OP(=O)([O-])OC[C@H]2O[C@@H](n3cnc4c(=O)[nH]c(N)nc43)[C@H](O)[C@@H]2O)[C@@H](O)CC1=[NH2+]
Reaction SMILES (left to right): C[C@H]1O[C@H](OP(=O)([O-])OP(=O)([O-])OC[C@H]2O[C@@H](N3C=NC4=C3N=C(N)NC4=O)[C@H](O)[C@@H]2O)[C@@H](O)C=C1N.[H+]>>C[C@H]1O[C@H](OP(=O)([O-])OP(=O)([O-])OC[C@H]2O[C@@H](N3C=NC4=C3N=C(N)NC4=O)[C@H](O)[C@@H]2O)[C@@H](O)CC1=[NH2+]
Status: approved, chemically balanced.

Literature: PMID:15610039, PMID:17997582

These participants make up RHEA:49496: 2-GDP-(2S,3S,6R)-3-hydroxy-5-amino-6-methyl-3,6-dihydro-2H-pyran + H(+) = 2-GDP-(2S,3S,6R)-3-hydroxy-5-imino-6-methyloxane
Cross-references: MetaCyc RXN-15217
Comment: Spontaneous reaction. RHEA:49496 part of RHEA:49488
